TRNA-queuosine biosynthesis in Streptococcus pyogenes serotype M4 (strain MGAS10750)

Class: tRNA modification

Member: S-adenosylmethionine:tRNA ribosyltransferase-isomerase, gene queA (MGAS10750_Spy1247), UniProt Q1J5Y6, EC 2.4.99.17
  7-aminomethyl-7-carbaguanosine(34) in tRNA + S-adenosyl-L-methionine = epoxyqueuosine(34) in tRNA + adenine + L-methionine + 2 H(+) [RHEA:32155]
  Location: Cytoplasm
  Function: Transfers and isomerizes the ribose moiety from AdoMet to the 7-aminomethyl group of 7-deazaguanine (preQ1-tRNA) to give epoxyqueuosine (oQ-tRNA).
  Evidence for the pathway: by sequence model
Member: Queuine tRNA-ribosyltransferase, gene tgt (MGAS10750_Spy0170), UniProt Q1J8P1, EC 2.4.2.29
  7-aminomethyl-7-carbaguanine + guanosine(34) in tRNA = 7-aminomethyl-7-carbaguanosine(34) in tRNA + guanine [RHEA:24104]
  Cofactors: Zn(2+)
  Evidence for the pathway: by sequence model
